Lipoprotein biosynthesis (diacylglyceryl transfer) in Trichormus variabilis (strain ATCC 29413 / PCC 7937) (Anabaena variabilis)

Class: Protein modification

Member: Phosphatidylglycerol--prolipoprotein diacylglyceryl transferase, gene lgt (Ava_1967), UniProt Q3MBP7, EC 2.5.1.145
  L-cysteinyl-[prolipoprotein] + a 1,2-diacyl-sn-glycero-3-phospho-(1'-sn-glycerol) = an S-1,2-diacyl-sn-glyceryl-L-cysteinyl-[prolipoprotein] + sn-glycerol 1-phosphate + H(+) [RHEA:56712]
  Location: Cell inner membrane; Multi-pass membrane protein
  Function: Catalyzes the transfer of the diacylglyceryl group from phosphatidylglycerol to the sulfhydryl group of the N-terminal cysteine of a prolipoprotein, the first step in the formation of mature lipoproteins.
  Evidence for the pathway: by sequence model
